(Gal)2 (GalNAc)1 (GlcNAc)2 (Neu5Ac)2
KEGG glycan G04840

[Properties]
- Mass: 1534.4
- Composition: (Gal)2 (GalNAc)1 (GlcNAc)2 (Neu5Ac)2

[Cross-references]
- CCSD
- GlyTouCan: G80176YK
- JCGGDB: JCGG-STR011239

[References]
- Capon C et al. Oligosaccharide structures of mucins secreted by the human colonic cancer cell line CL.16E. J Biol Chem 267:19248-57 (1992) PMID:1527047
